Left side:
- lactose: CHEBI:17716; formula C12H22O11, charge 0; SMILES OC[C@H]1O[C@@H](O[C@H]2[C@H](O)[C@@H](O)C(O)O[C@@H]2CO)[C@H](O)[C@@H](O)[C@H]1O
- CMP-N-acetyl-beta-neuraminate [CMP-N-acetyl-β-neuraminate(2−)]: CHEBI:57812; formula C20H29N4O16P, charge -2; SMILES CC(=O)N[C@H]1[C@H]([C@H](O)[C@H](O)CO)O[C@](OP(=O)([O-])OC[C@H]2O[C@@H](n3ccc(N)nc3=O)[C@H](O)[C@@H]2O)(C(=O)[O-])C[C@@H]1O
Right side:
- N-acetyl-alpha-neuraminosyl-(2->3)-beta-D-galactosyl-(1->4)-D-glucose [α-N-acetylneuraminosyl-(2→3)-β-D-galactosyl-(1→4)-D-glucose(1−)]: CHEBI:156068; formula C23H38NO19, charge -1; SMILES CC(=O)N[C@H]1[C@H]([C@H](O)[C@H](O)CO)O[C@@](O[C@H]2[C@@H](O)[C@@H](CO)O[C@@H](O[C@H]3[C@H](O)[C@@H](O)C(O)O[C@@H]3CO)[C@@H]2O)(C(=O)[O-])C[C@@H]1O
- CMP [cytidine 5'-monophosphate(2−)]: CHEBI:60377; formula C9H12N3O8P, charge -2; SMILES Nc1ccn([C@@H]2O[C@H](COP(=O)([O-])[O-])[C@@H](O)[C@H]2O)c(=O)n1
- H(+) [hydron]: CHEBI:15378; formula H, charge 1; SMILES [H+]
Reaction SMILES (left to right): OC[C@H]1O[C@@H](O[C@H]2[C@H](O)[C@@H](O)C(O)O[C@@H]2CO)[C@H](O)[C@@H](O)[C@H]1O.[H][C@@]1([C@H](O)[C@H](O)CO)O[C@](OP(=O)([O-])OC[C@H]2O[C@@H](N3C=CC(N)=NC3=O)[C@H](O)[C@@H]2O)(C(=O)[O-])C[C@H](O)[C@H]1NC(C)=O>>[H][C@@]1([C@H](O)[C@H](O)CO)O[C@@](O[C@H]2[C@@H](O)[C@@H](CO)O[C@@H](O[C@H]3[C@H](O)[C@@H](O)C(O)O[C@@H]3CO)[C@@H]2O)(C(=O)[O-])C[C@H](O)[C@H]1NC(C)=O.NC1=NC(=O)N([C@@H]2O[C@H](COP(=O)([O-])[O-])[C@@H](O)[C@H]2O)C=C1.[H+]
Status: approved, chemically balanced.

Literature: PMID:16351087

These participants make up RHEA:86443: lactose + CMP-N-acetyl-beta-neuraminate = N-acetyl-alpha-neuraminosyl-(2->3)-beta-D-galactosyl-(1->4)-D-glucose + CMP + H(+)
Cross-references: MetaCyc RXN-23977
